EC 2.5.1.19: 3-phosphoshikimate 1-carboxyvinyltransferase (BRENDA) (part 2 of 9)
Reaction: phosphoenolpyruvate + 3-phosphoshikimate = phosphate + 5-O-(1-carboxyvinyl)-3-phosphoshikimate

Reaction and mechanism:
- phosphoenolpyruvate + 3-phosphoshikimate = phosphate + 5-O-(1-carboxyvinyl)-3-phosphoshikimate (binding of shikimate 3-phosphate leads to a saturable and stable conformational change in the isolated N-terminal domain); Escherichia coli [Stauffer 2001]
- phosphoenolpyruvate + 3-phosphoshikimate = phosphate + 5-O-(1-carboxyvinyl)-3-phosphoshikimate (catalytic mechanism, tetrahedral reaction intermediate, active site structure, wild-type and mutant D313A); Escherichia coli [Eschenburg 2003]
- phosphoenolpyruvate + 3-phosphoshikimate = phosphate + 5-O-(1-carboxyvinyl)-3-phosphoshikimate (catalytic mechanism, tetrahedral reaction intermediate, catalytic cycle of the enzyme, overview); Escherichia coli [Priestman 2005a]
- phosphoenolpyruvate + 3-phosphoshikimate = phosphate + 5-O-(1-carboxyvinyl)-3-phosphoshikimate (enolpyruvylshikimate 3-phosphate ketal is catalytically formed as side product upon enolpyruvyl activation through protonation by an intramolecular nucleophilic addition of O4 to C2 of the enolpyruvyl moiety); Escherichia coli [Clark 2007]
- phosphoenolpyruvate + 3-phosphoshikimate = phosphate + 5-O-(1-carboxyvinyl)-3-phosphoshikimate (ordered substrate binding with 3-phosphoshikimate being bound first); Bacteria [Marques 2007]
- phosphoenolpyruvate + 3-phosphoshikimate = phosphate + 5-O-(1-carboxyvinyl)-3-phosphoshikimate (proposed mechanism); Escherichia coli [Gruys 1992, Huynh 1987, Jakeman 1998]
- phosphoenolpyruvate + 3-phosphoshikimate = phosphate + 5-O-(1-carboxyvinyl)-3-phosphoshikimate (via formation of a tetrahedral intermediate (TI) after which residue His385 is in a neutral form while residues Lys22, Lys340 and Lys411 are protonated, Asp313 mediates attack of the TI C4-OH group (as oxyanion, shikimate-3-phosphate moiety) at the TI C3-methyl group (phosphoenolpyruvate moiety), Lys22 serves as general acid catalyst for TI breakdown); Escherichia coli [de Souza 2008]

Natural substrates and products:
- sixth enzyme in shikimate pathway, biosynthesis of aromatic amino acids; Dunaliella salina, Dunaliella salina 435 [Yi 2007]
- phosphoenolpyruvate + 3-phosphoshikimate -> phosphate + 5-enolpyruvylshikimate 3-phosphate; Salmonella enterica subsp. enterica serovar Typhimurium, Neurospora crassa, Pisum sativum, Oryza sativa, Escherichia coli [Lewendon 1987, Zhou 2006, Berti 2009]
- phosphoenolpyruvate + 3-phosphoshikimate -> phosphate + 5-enolpyruvylshikimate 3-phosphate (critical enzyme in the shikimate pathway); Camptotheca acuminata [Gong 2006]
- phosphoenolpyruvate + 3-phosphoshikimate -> phosphate + 5-enolpyruvylshikimate 3-phosphate (involved in aromatic acid biosynthesis); Escherichia coli, Bacillus subtilis, Arthrospira platensis [Duncan 1984, Majumder 1995, Forlani 2001]
- phosphoenolpyruvate + 3-phosphoshikimate -> phosphate + 5-enolpyruvylshikimate 3-phosphate (involved in chorismate biosynthesis); Escherichia coli [Lewendon 1983]
- phosphoenolpyruvate + 3-phosphoshikimate -> phosphate + 5-enolpyruvylshikimate 3-phosphate (part of shikimate pathway); Salmonella enterica subsp. enterica serovar Typhimurium, Escherichia coli, Saccharomyces cerevisiae, Aspergillus nidulans, Neurospora crassa, Triticum aestivum, Spinacia oleracea, Pisum sativum, Zea mays, Lactuca sativa, Euglena gracilis [Coggins 1987, Mousdale 1987, Reinbothe 1994]
- phosphoenolpyruvate + 3-phosphoshikimate -> phosphate + 5-enolpyruvylshikimate 3-phosphate (sixth enzyme in the shikimate pathway. The enzyme is widely involved in glyphosate tolerant transgenic plants because it is the primary target of the nonselective herbicide lyphosate); Dunaliella salina, Dunaliella salina 435 [Yi 2007]
- phosphoenolpyruvate + 3-phosphoshikimate -> phosphate + 5-enolpyruvylshikimate 3-phosphate (sixth reaction of chorismate pathway); Escherichia coli [Lewendon 1987]
- phosphoenolpyruvate + 3-phosphoshikimate -> phosphate + 5-O-(1-carboxyvinyl)-3-phosphoshikimate; Salmonella enterica subsp. enterica serovar Typhimurium, Escherichia coli, Acinetobacter baumannii, Acinetobacter baumannii 307-0294, Alkaliphilus metalliredigens, Isoptericola variabilis, Amaranthus hybridus, Amaranthus palmeri, Amaranthus spinosus, Amaranthus tuberculatus, Amaranthus retroflexus, Amaranthus blitoides, Amaranthus viridis, Malus domestica, Eleusine indica, Janibacter sp., Sinorhizobium fredii, Sinorhizobium fredii NGR234, Pseudomonas nitroreducens, Pseudomonas nitroreducens FY43, Pseudomonas nitroreducens FY47, Acremonium sp., Strobilanthes cusia, Thermotoga maritima, Zea mays, Pantoea sp., Populus trichocarpa, uncultured soil bacterium, Arabidopsis thaliana [He 2003, Sutton 2016, Xing 2014, Yi 2015, Wright 2016, Tian 2013, Yu 2015, Yi 2016, Wang 2014, Tan 2020, Liu 2018a, Yu 2019, Wang 2019, Matthews 2017, Liu 2018b, Xie 2018, Nasr Ramzi 2020, Yi 2018, Yang 2017a]
- phosphoenolpyruvate + 3-phosphoshikimate -> phosphate + 5-O-(1-carboxyvinyl)-3-phosphoshikimate (6th enzyme in the shikimate pathway); Escherichia coli [Eschenburg 2003]
- phosphoenolpyruvate + 3-phosphoshikimate -> phosphate + 5-O-(1-carboxyvinyl)-3-phosphoshikimate (key enzyme in the shikimate pathway); Salmonella enterica subsp. enterica serovar Typhimurium, Escherichia coli [Wang 2003]
- phosphoenolpyruvate + 3-phosphoshikimate -> phosphate + 5-O-(1-carboxyvinyl)-3-phosphoshikimate (penultimate step in the shikimate pathway); Escherichia coli, Staphylococcus aureus [Priestman 2005a, Priestman 2005b]
- phosphoenolpyruvate + 3-phosphoshikimate -> phosphate + 5-O-(1-carboxyvinyl)-3-phosphoshikimate (the 5-enolpyruvylshikimate-3-phosphate synthase catalyses the sixth step of the shikimate pathway that is responsible for synthesizing aromatic compounds); Mycobacterium tuberculosis [Borges 2006]
- phosphoenolpyruvate + 3-phosphoshikimate <=> phosphate + 5-O-(1-carboxyvinyl)-3-phosphoshikimate; Alcanivorax sp., Alcanivorax sp. L27, Synechococcus sp., Synechocystis sp., Nostoc sp., Calothrix sp., Desmonostoc muscorum, Lyngbya sp., Oscillatoria sp., Gloeothece sp., Fischerella muscicola, Gloeobacter violaceus, Arthrospira sp., Microcystis aeruginosa, Synechococcus elongatus, Chroococcidiopsis thermalis, Coleofasciculus chthonoplastes, Leptolyngbya boryana, Nostoc punctiforme, Rivularia sp. PCC 7116, Scytonema hofmannii, Tolypothrix sp., Limnospira fusiformis, Fischerella thermalis, Stanieria sp. PCC 7301, Cylindrospermum licheniforme, Cylindrospermum majus PCC 7604, Gloeothece sp. PCC 6909, Arthrospira sp. Compere 86.79, Desmonostoc muscorum PCC 7906, Oscillatoria sp. PCC 6304, Synechococcus sp. PCC 7335, Nostoc sp. PCC 7413, Chroococcidiopsis thermalis PCC 7203, Limnospira fusiformis Hegewald 1976/83, Leptolyngbya boryana PCC 6306, Oscillatoria sp. PCC 7515, Nostoc sp. PCC 7937, Calothrix sp. PCC 7102, Lyngbya sp. PCC 7419, Oscillatoria sp. PCC 7112, Scytonema hofmannii PCC 7110, Nostoc sp. PCC 6719, Nostoc sp. PCC 7120, Microcystis aeruginosa PCC 7941, Arthrospira sp. PCC 8005, Synechococcus sp. PCC 6715, Synechococcus elongatus PCC 7942, Arthrospira sp. PCC 9438, Coleofasciculus chthonoplastes PCC 7420, Calothrix sp. PCC 7507, Fischerella thermalis PCC 7521, Synechocystis sp. PCC 6701, Cylindrospermum licheniforme ATCC 29412, Arthrospira sp. PCC 9223, Fischerella muscicola PCC 73103, Vibrio cholerae serotype O1, Coxiella burnetii, Coxiella burnetii RSA 493, Vibrio cholerae serotype O1 ATCC 39315 [Zhang 2014, Forlani 2015, Light 2016]

Substrates and products:
- 5-enolpyruvylshikimate 3-phosphate + H2O -> 5-enolpyruvylshikimate 3-phosphate ketal (enzymatic hydrolysis, pH 7.0, 25°C, in presence of phosphate scavenging system and excess of enzyme); Escherichia coli [Clark 2007]
- phosphate + 5-enolpyruvylshikimate 3-phosphate <=> shikimate 3-phosphate + phosphoenolpyruvate (reverse reaction; product: phosphoenolpyruvate generation coupled to pyruvate kinase and lactate dehydrogenase and monitored spectrophotometrically at 340 nm, pH7.0, in presence of ADP, NADH, MgCl2); Pseudomonas aeruginosa [Vaithanomsat 2007b]
- phosphoenolpyruvate + 3-phosphoshikimate -> ?; Escherichia coli [Priestman 2005c]
- phosphoenolpyruvate + 3-phosphoshikimate -> phosphate + 5-enolpyruvylshikimate 3-phosphate; Escherichia coli, Pseudomonas stutzeri, Zea mays, Brucella anthropi, Halothermothrix orenii, Halothermothrix orenii H 168, Pseudomonas fluorescens, Rahnella aquatilis, Rahnella aquatilis GR20, Bacillus cereus [Funke 2009, Li 2009, Herouet-Guicheney 2009, Tian 2011, Tian 2012a, Zhou 2012, Peng 2012, Tian 2012b]
- phosphoenolpyruvate + 3-phosphoshikimate -> phosphate + 5-O-(1-carboxyvinyl)-3-phosphoshikimate; Escherichia coli, Staphylococcus aureus, Salmonella enterica subsp. enterica serovar Typhimurium [Priestman 2005a, Priestman 2005b, Wang 2003, Priestman 2005c]
- phosphoenolpyruvate + 3-phosphoshikimate -> phosphate + 5-O-(1-carboxyvinyl)-3-phosphoshikimate (phosphate induces conformational change on the MtEPSPS structure); Mycobacterium tuberculosis [Borges 2006]
- phosphoenolpyruvate + 3-phosphoshikimate -> phosphate + 5-O-(1-carboxyvinyl)-3-phosphoshikimate (substrate binding of wild-type and mutant D313A, overview); Escherichia coli [Eschenburg 2003]
- phosphoenolpyruvate + 3-phosphoshikimate -> phosphate + 5-O-(1-carboxyvinyl)-3-phosphoshikimate (the enzyme must promote breakdown of enolpyruvylshikimate 3-phosphate though enolpyruvyl activation, forming either the enolpyruvylshikimate 3-phosphate cation or a highly cation-like transition state); Escherichia coli [Clark 2007]
- phosphoenolpyruvate + 3-phosphoshikimate <=> phosphate + 5-enolpyruvylshikimate 3-phosphate; Escherichia coli, Streptococcus pneumoniae, Salmonella enterica subsp. enterica serovar Typhimurium, Arthrospira platensis, Mycobacterium tuberculosis, Zea mays, Klebsiella pneumoniae, Eleusine indica, Pseudomonas aeruginosa [Shuttleworth 1996, Jakeman 1998, Du 2000, He 2001, Forlani 2001, Oliveira 2001, Stauffer 2001, Schonbrunn 2001, Forlani 2002, Eschenburg 2002, Baerson 2002, Mizyed 2003, Oliveira 2003, Vaithanomsat 2007a]
- phosphoenolpyruvate + 3-phosphoshikimate <=> phosphate + 5-enolpyruvylshikimate 3-phosphate (product: i.e. 5-O-(1-carboxyvinyl)-3-phosphoshikimate); Salmonella enterica subsp. enterica serovar Typhimurium, Escherichia coli, Saccharomyces cerevisiae, Aspergillus nidulans, Neurospora crassa, Neurospora crassa 74-OR23-1A, Pisum sativum, Klebsiella pneumoniae, Escherichia coli N5259, Trichormus variabilis, Triticum aestivum, Spinacia oleracea, Zea mays, Lactuca sativa, Petunia x hybrida, Sorghum bicolor, Nicotiana sylvestris, Capnoides sempervirens, Fagopyrum esculentum, Pseudomonas sp., Vigna radiata, Euglena gracilis, Bacillus subtilis [Coggins 1987, Lambert 1985, Gaertner 1972, Lewendon 1987, Duncan 1984, Gruys 1992, Huynh 1987, Huynh 1992, Huynh 1991, Sost 1984, Steinrücken 1984a, Steinrücken 1984b, Powell 1992, Mousdale 1984, Mousdale 1987, Alberg 1989, Ream 1988, Rubin 1984, Smart 1985, Smart 1987, Kishore 1988, Abdel-Meguid 1985, Koshiba 1979, Reinbothe 1994, Forlani 1994]
- phosphoenolpyruvate + 3-phosphoshikimate <=> phosphate + 5-enolpyruvylshikimate 3-phosphate (product: i.e. 5-O-(1-carboxyvinyl)-3-phosphoshikimate); further papers [Majumder 1995]
- phosphoenolpyruvate + 3-phosphoshikimate <=> phosphate + 5-enolpyruvylshikimate 3-phosphate (transfers enolpyruvate group from phosphoenolpyruvate to 5-hydroxyl group of 3-phosphoshikimate; product: i.e. 5-O-(1-carboxyvinyl)-3-phosphoshikimate); Escherichia coli [Lewendon 1983]
- shikimate 3-phosphate + phosphoenolpyruvate -> phosphate + 5-enolpyruvylshikimate 3-phosphate (1 mM shikimate 3-phosphate and 0.05-1.0 mM phosphoenolpyruvate; product: detection of inorganic phosphate generation by Malachite Green dye assay according to Lanzetta); Pseudomonas stutzeri, Pseudomonas stutzeri A1501 [Liang 2008]
- shikimate 3-phosphate + phosphoenolpyruvate -> phosphate + 5-enolpyruvylshikimate 3-phosphate (30 min, 25°C, pH 7.5, in presence of 2 mM dithiothreitol; product: detection of phosphate generation with Lanzetta reagent and change in absorbance at 650 nm); Escherichia coli [Healy-Fried 2007]
- shikimate 3-phosphate + phosphoenolpyruvate -> phosphate + 5-enolpyruvylshikimate 3-phosphate (pH 7, start with phosphoenolpyruvate, with or without inhibitor glyphosate; product: fluorescence-based coupled enzymatic assay including xanthine oxidase, purine nucleoside phosphorylase, inosine, horseradish peroxidase and Amplex Red); Bacteria, plant, Bacteria ATX1398 [Vande Berg 2008]
- shikimate 3-phosphate + phosphoenolpyruvate -> phosphate + 5-enolpyruvylshikimate 3-phosphate (product: detection of inorganic phosphate by reaction with Lanzetta reagent and change in optical density at 660 nm); Escherichia coli [Haghani 2008]
- shikimate 3-phosphate + phosphoenolpyruvate -> phosphate + 5-enolpyruvylshikimate 3-phosphate (shikimate 3-phosphate binding site primarily at the N-terminal domain of the enzyme, phosphoenolpyruvate-binding mainly a the C-terminal domain); Bacteria [Marques 2007]
- shikimate 3-phosphate + phosphoenolpyruvate -> phosphate + 5-enpolpyruvylshikimate 3-phosphate (activity independent of transit peptide (N-terminal 70 residues); product: growth of transformed Escherichia coli lacking endogenous EPSP synthase on M9 minimal medium by sustaining synthesis of aromatic amino acids through introduced 5-enolpyruvylshikimate 3-phosphate synthesis, leading to 10fold increase in glyphosate tolerance in bacteria compared to controls); Dunaliella salina, Dunaliella salina 435 [Yi 2007]
- shikimate 3-phosphate + phosphoenolpyruvate -> phosphate + 5-enpolpyruvylshikimate 3-phosphate (enolpyruvylshikimate 3-phosphate ketal formation from shikimate 3-phosphate (radiolabelled) and phosphoenolypyruvate (in excess over shikimate 3-phosphate) by hydrolysis of product 5-enpolpyruvylshikimate 3-phosphate in presence of 25% excess of enzyme, pH 7.0, 25°C; product: analysis of products by ion-paired C18 reverse-phase HPLC and scintillation counting); Escherichia coli [Clark 2007]
- shikimate 3-phosphate + phosphoenolpyruvate -> phosphate + 5-enpolpyruvylshikimate 3-phosphate (malachite green dye assay, 28°C); Pseudomonas fluorescens, Pseudomonas fluorescens G2 [Dun 2007]
- shikimate 3-phosphate + phosphoenolpyruvate -> phosphate + 5-enpolpyruvylshikimate 3-phosphate (via formation of a 2-(S)-tetrahedral reaction intermediate (TI), pH 7.5, 25°C, 20 min; product: examination by malachite green phosphate-release assay); Staphylococcus aureus [Funke 2007]
- shikimate 3-phosphate + phosphoenolpyruvate -> phosphate + 5-enpolpyruvylshikimate 3-phosphate (via formation of a 2-(S)-tetrahedral reaction intermediate (TI), pH 7.5, 25°C, 30 min; product: examination by malachite green phosphate-release assay); Escherichia coli, Agrobacterium sp., Agrobacterium sp. CP4 [Funke 2007]
- shikimate 3-phosphate + phosphoenolpyruvate <=> phosphate + 5-enolpyruvylshikimate 3-phosphate (forward reaction; product: phosphate generation monitored by native gel analyses and subsequent calciumphosphate precipitation upon soaking in substrate solution in presence or absence of inhibitor glyphosate); Pseudomonas aeruginosa [Vaithanomsat 2007b]

References:
[Coggins 1987] Coggins, J.R.; Duncan, K.; Anton, I.A.; Boocock, M.R.; Chaudhuri, S.; Lambert, J.M.; Lewendon, A.; Millar, G.; Mousdale, D.M.; Smith, D.D.S. The anatomy of a multifunctional enzyme (1987), Biochem. Soc. Trans., 15, 754-759.
[Lambert 1985] Lambert, J.M.; Boocock, M.R.; Coggins, J.R. The 3-dehydroquinate synthase activity of the pentafunctional arom enzyme complex of Neurospora crassa is Zn2+-dependent (1985), Biochem. J., 226, 817-829.
[Gaertner 1972] Gaertner, F.H. Purification of two multienzyme complexes in the aromatic-tryptophan pathway of Neurospora crassa (1972), Arch. Biochem. Biophys., 151, 277-284.
[Lewendon 1987] Lewendon, A.; Coggins, J.R. 3-Phosphoshikimate 1-carboxyvinyltransferase from Escherichia coli (1987), Methods Enzymol., 142, 342-348.
[Lewendon 1983] Lewendon, A.; Coggins, J.R. Purification of 5-enolpyruvylshikimate 3-phosphate synthase from Escherichia coli (1983), Biochem. J., 213, 187-191.
[Duncan 1984] Duncan, K.; Lewendon, A.; Coggins, J.R. The purification of 5-enolpyruvylshikimate 3-phosphate synthase from an overproducing strain of Escherichia coli (1984), FEBS Lett., 165, 121-127.
[Gruys 1992] Gruys, K.J.; Walker, M.C.; Sikorski, J.A. Substrate synergism and the steady-state kinetic reaction mechanism for EPSP synthase from Escherichia coli (1992), Biochemistry, 31, 5534-5544.
[Huynh 1987] Huynh, Q.K. Reaction of 5-enol-pyruvoylshikimate-3-phosphate synthase with diethyl pyrocarbonate: evidence for an essential histidine residue (1987), Arch. Biochem. Biophys., 258, 233-239.
[Huynh 1992] Huynh, Q.K. Inactivation of 5-enolpyruvylshikimate 3-phosphate synthase by its substrate analogue pyruvate in the presence of sodium cyanoborohydride (1992), Biochem. Biophys. Res. Commun., 185, 317-322.
[Huynh 1991] Huynh, Q.K. 5-Enolpyruvylshikimate-3-phosphate synthase from Escherichia coli--the substrate analogue bromopyruvate inactivates the enzyme by modifying Cys-408 and Lys-411 (1991), Arch. Biochem. Biophys., 284, 407-412.
[Sost 1984] Sost, D.; Chulz, A.; Amrhein, N. Characterizaation of a glyphosphate-insensitive 5-enolpyruvylshikimic acid-3-phosphate synthase (1984), FEBS Lett., 173, 238-242.
[Steinrücken 1984a] Steinrücken, H.C.; Amrhein, N. 5-Enolpyruvylshikimate-3-phosphate synthase of Klebsiella pneumoniae. 1. Purification and properties (1984), Eur. J. Biochem., 143, 341-349.
[Steinrücken 1984b] Steinrücken, H.C.; Amrhein, N. 5-Enolpyruvylshikimate-3-phosphate synthase of Klebsiella pneumoniae 2. Inhibition by glyphosate [N-(phosphonomethyl)glycine] (1984), Eur. J. Biochem., 143, 351-357.
[Powell 1992] Powell, H.A.; Kerby, N.W.; Rowell, P.; Mousdale, D.M.; Coggins, J.R. Purification and properties of a glyphosphat-tolerant 5-enolpyruvylshikimate 3-phosphate synthase from the cyanobacterium Anabaena variabilis (1992), Planta, 188, 484-490.
[Mousdale 1984] Mousdale, D.M.; Coggins, J.R. Purification and properties of 5-enolpyruvylshikimate 3-phosphate synthase from sedlings of Pisum sativum L. (1984), Planta, 160, 78-83.
[Mousdale 1987] Mousdale, D.M.; Coggins, J.R. 3-phosphoshikimate 1-carboxyvinyltransferase from Pisum sativum (1987), Methods Enzymol., 142, 348-354.
[Alberg 1989] Alberg, D.G.; Bartlett, P.A. Potent inhibition of 5-enolpyruvylshikimate-3-phosphate synthase by a reaction intermediate analogue (1989), J. Am. Chem. Soc., 111, 2337-2338.
[Ream 1988] Ream, J.E.; Steinrücken, H.C.; Porter, C.A.; Sikorski, J.A. Purificatioin and properties of 5-enolpyruvylshikimate-3-phosphate synthase from dark-grown seedlings of Sorghum bicolor (1988), Plant Physiol., 87, 232-238.
[Rubin 1984] Rubin, J.L.; Gaines, C.G.; Jensen, R.A. Glyphosphate inhibition of 5-enolpyruvylshikimate 3-phosphate synthase from suspension-cultured cells of Nicotiana silvestris (1984), Plant Physiol., 75, 839-845.
[Smart 1985] Smart, C.C.; Johänning, D.; Müller, G.; Amrhein, N. Selective overproduction of 5-enol-pyruvylshikimic acid 3-phosphate synthase in a plant cell culture which tolerates high doses of the herbicide glyphosate (1985), J. Biol. Chem., 260, 16338-16346.
[Smart 1987] Smart, C.C.; Steinrücken, H.C. Overproduction of 5-enolpryruvylshikimate 3-phosphate synthase in glyphosate-tolerant plant cell cultures (1987), Plant Biol., 3, 119-133.
[Kishore 1988] Kishore, G.M.; Shah, D.M. Amino acid biosynthesis inhibitors as herbicides (1988), Annu. Rev. Biochem., 57, 627-663.
[Abdel-Meguid 1985] Abdel-Meguid, S.S.; Smith, W.W.; Bild, G.S. Crystallization of 5-enolpyruvylshikimate 3-phosphate synthase from Escherichia coli (1985), J. Mol. Biol., 186, 673.
[Koshiba 1979] Koshiba, T. Organization of enzymes in the shikimate pathway of Phaseolus mungo seedlings (1979), Plant Cell Physiol., 20, 667-670.
[Reinbothe 1994] Reinbothe, C.; Ortel, B.; Parthier, B.; Reinbothe, S. Cytosolic and plastid forms of 5-enolpyruvylshikimate-3-phosphate synthase in Euglena gracilis are differentially expressed during light-induced chloroplast development (1994), Mol. Gen. Genet., 245, 616-622.
[Forlani 1994] Forlani, G.; Parisi, B.; Nielsen, E. 5-enol-Pyruvyl-shikimate-3-phosphate synthase from Zea Mays cultured cells. Purification and properties (1994), Plant Physiol., 105, 1107-1114.
[Majumder 1995] Majumder, K.; Selvapandiyan, A.; Fattah, F.A.; Arora, N.; Ahmad, S.; Bhatnagar, R.K. 5-Enolpyruvylshikimate-3-phosphate synthase of Bacillus subtilis is an allosteric enzyme. Analysis of Arg24 -> Asp, Pro105 -> Ser and His385 -> Lys mutations suggests a hidden phosphoenolpyruvate-binding site (1995), Eur. J. Biochem., 229, 99-106.
[Shuttleworth 1996] Shuttleworth, W.A.; Evans, J.N.S. The H385N mutant of 5-enolpyruvylshikimate-3-phosphate synthase: kinetics, fluorescence, and nuclear magnetic resonance studies (1996), Arch. Biochem. Biophys., 334, 37-42.
[Jakeman 1998] Jakeman, D.L.; Mitchell, D.J.; Shuttleworth, W.A.; Evans, J.N. On the mechanism of 5-enolpyruvylshikimate-3-phosphate synthase (1998), Biochemistry, 37, 12012-12019.
[Du 2000] Du, W.; Wallis, N.G.; Mazzulla, M.J.; Chalker, A.F.; Zhang, L.; Liu, W.S.; Kallender, H.; Payne, D.J. Characterization of Streptococcus pneumoniae 5-enolpyruvylshikimate 3-phosphate synthase and its activation by univalent cations (2000), Eur. J. Biochem., 267, 222-227.
[He 2001] He, M.; Yang, Z.Y.; Nie, Y.F.; Wang, J.; Xu, P. A new type of class I bacterial 5-enopyruvylshikimate-3-phosphate synthase mutants with enhanced tolerance to glyphosate (2001), Biochim. Biophys. Acta, 1568, 1-6.
[Forlani 2001] Forlani, G.; Campani, A. A dimeric 5-enol-pyruvyl-shikimate-3-phosphate synthase from the cyanobacterium Spirulina platensis (2001), New Phytol., 151, 443-450.
[Oliveira 2001] Oliveira, J.S.; Pinto, C.A.; Basso, L.A.; Santos, D.S. Cloning and Overexpression in Soluble Form of Functional Shikimate Kinase and 5-Enolpyruvylshikimate 3-Phosphate Synthase Enzymes from Mycobacterium tuberculosis (2001), Protein Expr. Purif., 22, 430-435.
[Stauffer 2001] Stauffer, M.E.; Young, J.K.; Evans, J.N.S. Shikimate-3-phosphate binds to the isolated N-terminal domain of 5-enolpyruvylshikimate-3-phosphate synthase (2001), Biochemistry, 40, 3951-3957.
[Schonbrunn 2001] Schonbrunn, E.; Eschenburg, S.; Shuttleworth, W.A.; Schloss, J.V.; Amrhein, N.; Evans, J.N.S.; Kabsch, W. Interaction of the herbicide glyphosate with its target enzyme 5-enolpyruvylshikimate 3-phosphate synthase in atomic detail (2001), Proc. Natl. Acad. Sci. USA, 98, 1376-1380.
[Forlani 2002] Forlani, G. Differential expression of 5-enol-pyruvyl-shikimate-3-phosphate synthase isoforms in elicitor-treated, cultured maize cells (2002), Funct. Plant Biol., 29, 1483-1490.
[Eschenburg 2002] Eschenburg, S.; Healy, M.L.; Priestman, M.A.; Lushington, G.H.; Schonbrunn, E. How the mutation glycine96 to alanine confers glyphosate insensitivity to 5-enolpyruvyl shikimate-3-phosphate synthase from Escherichia coli (2002), Planta, 216, 129-135.
[Baerson 2002] Baerson, S.R.; Rodriguez, D.J.; Tran, M.; Feng, Y.; Biest, N.A.; Dill, G.M. Glyphosate-resistant goosegrass. Identification of a mutation in the target enzyme 5-enolpyruvylshikimate-3-phosphate synthase (2002), Plant Physiol., 129, 1265-1275.
[Mizyed 2003] Mizyed, S.; Wright, J.E.; Byczynski, B.; Berti, P.J. Identification of the catalytic residues of AroA (Enolpyruvylshikimate 3-phosphate synthase) using partitioning analysis (2003), Biochemistry, 42, 6986-6995.
[Oliveira 2003] Oliveira, J.S.; Mendes, M.A.; Palma, M.S.; Basso, L.A.; Santos, D.S. One-step purification of 5-enolpyruvylshikimate-3-phosphate synthase enzyme from Mycobacterium tuberculosis (2003), Protein Expr. Purif., 28, 287-292.
[Priestman 2005a] Priestman, M.A.; Healy, M.L.; Becker, A.; Alberg, D.G.; Bartlett, P.A.; Lushington, G.H.; Schonbrunn, E. Interaction of phosphonate analogues of the tetrahedral reaction intermediate with 5-enolpyruvylshikimate-3-phosphate synthase in atomic detail (2005), Biochemistry, 44, 3241-3248.
[He 2003] He, M.; Nie, Y.F.; Xu, P. A T42M substitution in bacterial 5-enolpyruvylshikimate-3-phosphate synthase (EPSPS) generates enzymes with increased resistance to glyphosate (2003), Biosci. Biotechnol. Biochem., 67, 1405-1409.
[Priestman 2005b] Priestman, M.A.; Funke, T.; Singh, I.M.; Crupper, S.S.; Schonbrunn, E. 5-Enolpyruvylshikimate-3-phosphate synthase from Staphylococcus aureus is insensitive to glyphosate (2005), FEBS Lett., 579, 728-732.
[Eschenburg 2003] Eschenburg, S.; Kabsch, W.; Healy, M.L.; Schonbrunn, E. A new view of the mechanisms of UDP-N-acetylglucosamine enolpyruvyl transferase (MurA) and 5-enolpyruvylshikimate-3-phosphate synthase (AroA) derived from X-ray structures of their tetrahedral reaction intermediate states (2003), J. Biol. Chem., 278, 49215-49222.
[Wang 2003] Wang, H.Y.; Li, Y.F.; Xie, L.X.; Xu, P. Expression of a bacterial aroA mutant, aroA-M1, encoding 5-enolpyruvylshikimate-3-phosphate synthase for the production of glyphosate-resistant tobacco plants (2003), J. Plant Res., 116, 455-460.
[Borges 2006] Borges, J.C.; Pereira, J.H.; Vasconcelos, I.B.; dos Santos, G.C.; Olivieri, J.R.; Ramos, C.H.; Palma, M.S.; Basso, L.A.; Santos, D.S.; de Azevedo, W.F. Phosphate closes the solution structure of the 5-enolpyruvylshikimate-3-phosphate synthase (EPSPS) from Mycobacterium tuberculosis (2006), Arch. Biochem. Biophys., 452, 156-164.
[Clark 2007] Clark, M.E.; Berti, P.J. Enolpyruvyl activation by enolpyruvylshikimate-3-phosphate synthase (2007), Biochemistry, 46, 1933-1940.
[Gong 2006] Gong, Y.; Liao, Z.; Chen, M.; Guo, B.; Jin, H.; Sun, X.; Tang, K. Characterization of 5-enolpyruvylshikimate 3-phosphate synthase gene from Camptotheca acuminata (2006), Biol. Plant., 50, 542-550.
[Priestman 2005c] Priestman, M.A.; Healy, M.L.; Funke, T.; Becker, A.; Schoenbrunn, E. Molecular basis for the glyphosate-insensitivity of the reaction of 5-enolpyruvylshikimate 3-phosphate synthase with shikimate (2005), FEBS Lett., 579, 5773-5780.
[Yi 2007] Yi, Y.; Qiao, D.; Bai, L.; Xu, H.; Li, Y.; Wang, X.; Cao, Y. Cloning, expression, and functional characterization of the Dunaliella salina 5-enolpyruvylshikimate-3-phosphate synthase gene in Escherichia coli (2007), J. Microbiol., 45, 153-157.
[Zhou 2006] Zhou, M.; Xu, H.; Wei, X.; Ye, Z.; Wei, L.; Gong, W.; Wang, Y.; Zhu, Z. Identification of a glyphosate-resistant mutant of rice 5-enolpyruvylshikimate 3-phosphate synthase using a directed evolution strategy (2006), Plant Physiol., 140, 184-195.
[Vaithanomsat 2007a] Vaithanomsat, P.; Brown, K.A. Isolation and mutation of recombinant EPSP synthase from pathogenic bacteria Pseudomonas aeruginosa (2007), Proc. Biochem., 42, 592-598.
[Dun 2007] Dun, B.Q.; Wang, X.J.; Lu, W.; Zhao, Z.L.; Hou, S.N.; Zhang, B.M.; Li, G.Y.; Evans, T.C.; Xu, M.Q.; Lin, M. Reconstitution of glyphosate resistance from a split 5-enolpyruvyl shikimate 3-phosphate synthase gene in Escherichia coli and transgenic tobacco (2007), Appl. Environ. Microbiol., 73, 7997-8000.
[Funke 2007] Funke, T.; Healy-Fried, M.L.; Han, H.; Alberg, D.G.; Bartlett, P.A.; Schoenbrunn, E. Differential inhibition of class I and class II 5-enolpyruvylshikimate 3-phosphate synthases by tetrahedral reaction intermediate analogues (2007), Biochemistry, 46, 13344-13351.
[Haghani 2008] Haghani, K.; Salmanian, A.H.; Ranjbar, B.; Zakikhan-Alang, K.; Khajeh, K. Comparative studies of wild type Escherichia coli 5-enolpyruvylshikimate 3-phosphate synthase with three glyphosate-insensitive mutated forms: activity, stability and structural characterization (2008), Biochim. Biophys. Acta, 1784, 1167-1175.
[de Souza 2008] de Souza, A.X.; SantAnna, C.M. 5-Enolpyruvylshikimate-3-phosphate synthase: determination of the protonation state of active site residues by the semiempirical method (2008), Bioorg. Chem., 36, 113-120.
[Liang 2008] Liang, A.; Sha, J.; Lu, W.; Chen, M.; Li, L.; Jin, D.; Yan, Y.; Wang, J.; Ping, S.; Zhang, W.; Wang, Y.; Lin, M. A single residue mutation of 5-enoylpyruvylshikimate 3-phosphate synthase in Pseudomonas stutzeri enhances resistance to the herbicide glyphosate (2008), Biotechnol. Lett., 30, 1397-1401.
[Marques 2007] Marques, M.R.; Pereira, J.H.; Oliveira, J.S.; Basso, L.A.; de Azevedo, W.F.; Santos, D.S.; Palma, M.S. The inhibition of 5-enolpyruvylshikimate 3-phosphate synthase as a model for development of novel antimicrobials (2007), Curr. Drug Targets, 8, 445-457.
[Healy-Fried 2007] Healy-Fried, M.L.; Funke, T.; Priestman, M.A.; Han, H.; Schoenbrunn, E. Structural basis of glyphosate tolerance resulting from mutations of Pro101 in Escherichia coli 5-enolpyruvylshikimate 3-phosphate synthase (2007), J. Biol. Chem., 282, 32949-32955.
[Vande Berg 2008] Vande Berg, B.J.; Hammer, P.E.; Chun, B.L.; Schouten, L.C.; Carr, B.; Guo, R.; Peters, C.; Hinson, T.K.; Beilinson, V.; Shekita, A.; Deter, R.; Chen, Z.; Samoylov, V.; Bryant, C.T.; Stauffer, M.E.; Eberle, T.; Moellenbeck, D.J.; Carozzi, N.B.; Koziel, M.G.; Duck, N.B. Characterization and plant expression of a glyphosate-tolerant enolpyruvylshikimate phosphate synthase (2008), Pest Manag. Sci., 64, 340-345.
[Vaithanomsat 2007b] Vaithanomsat, P.; Brown, K.A. Isolation and mutation of recombinant EPSP synthase from pathogenic bacteria Pseudomonas aeruginosa (2007), Process Biochem., 42, 592-598.
[Berti 2009] Berti, P.J.; Chindemi, P. Catalytic residues and an electrostatic sandwich that promote enolpyruvyl shikimate 3-phosphate synthase (AroA) catalysis (2009), Biochemistry, 48, 3699-3707.
[Funke 2009] Funke, T.; Yang, Y.; Han, H.; Healy-Fried, M.; Olesen, S.; Becker, A.; Schoenbrunn, E. Structural basis of glyphosate resistance resulting from the double mutation Thr97 Ile and Pro101 Ser in 5-enolpyruvylshikimate-3-phosphate synthase from Escherichia coli (2009), J. Biol. Chem., 284, 9854-9860.
[Li 2009] Li, L.; Lu, W.; Han, Y.; Ping, S.; Zhang, W.; Chen, M.; Zhao, Z.; Yan, Y.; Jiang, Y.; Lin, M. A novel RPMXR motif among class II 5-enolpyruvylshikimate-3-phosphate synthases is required for enzymatic activity and glyphosate resistance (2009), J. Biotechnol., 144, 330-336.
[Herouet-Guicheney 2009] Herouet-Guicheney, C.; Rouquie, D.; Freyssinet, M.; Currier, T.; Martone, A.; Zhou, J.; Bates, E.E.; Ferullo, J.M.; Hendrickx, K.; Rouan, D. Safety evaluation of the double mutant 5-enol pyruvylshikimate-3-phosphate synthase (2mEPSPS) from maize that confers tolerance to glyphosate herbicide in transgenic plants (2009), Regul. Toxicol. Pharmacol., 54, 143-153.
[Tian 2011] Tian, Y.S.; Xu, J.; Xiong, A.S.; Zhao, W.; Fu, X.Y.; Peng, R.H.; Yao, Q.H. Improvement of glyphosate resistance through concurrent mutations in three amino acids of the Ochrobactrum 5-enopyruvylshikimate-3-phosphate synthase (2011), Appl. Environ. Microbiol., 77, 8409-8414.
[Tian 2012a] Tian, Y.S.; Xu, J.; Xiong, A.S.; Zhao, W.; Gao, F.; Fu, X.Y.; Peng, R.H.; Yao, Q.H. Functional characterization of Class II 5-enopyruvylshikimate-3-phosphate synthase from Halothermothrix orenii H168 in Escherichia coli and transgenic Arabidopsis (2012), Appl. Microbiol. Biotechnol., 93, 241-250.
[Zhou 2012] Zhou, C.; Tian, Y.; Xu, Z.; Zhao, W.; Chen, C.; Bao, W.; Bian, L.; Cai, R.; Wu, A. Identification of a new gene encoding 5-enolpyruvylshikimate-3-phosphate synthase using genomic library construction strategy (2012), Mol. Biol. Rep., 39, 10939-47.
[Peng 2012] Peng, R.H.; Tian, Y.S.; Xiong, A.S.; Zhao, W.; Fu, X.Y.; Han, H.J.; Chen, C.; Jin, X.F.; Yao, Q.H. A novel 5-enolpyruvylshikimate-3-phosphate synthase from Rahnella aquatilis with significantly reduced glyphosate sensitivity (2012), PLoS ONE, 7, e39579.
[Tian 2012b] Tian, Y.; Xu, J.; Han, J.; Zhao, W.; Fu, X.; Peng, R.; Yao, Q. Complementary screening, identification and application of a novel class II 5-enopyruvylshikimate-3-phosphate synthase from Bacillus cereus (2012), World J. Microbiol. Biotechnol., 29, 549-557.
[Sutton 2016] Sutton, K.A.; Breen, J.; Russo, T.A.; Schultz, L.W.; Umland, T.C. Crystal structure of 5-enolpyruvylshikimate-3-phosphate (EPSP) synthase from the ESKAPE pathogen Acinetobacter baumannii (2016), Acta Crystallogr. Sect. F, 72, 179-187.
[Zhang 2014] Zhang, Y.; Yi, L.; Lin, Y.; Zhang, L.; Shao, Z.; Liu, Z. Characterization and site-directed mutagenesis of a novel class II 5-enopyruvylshikimate-3-phosphate (EPSP) synthase from the deep-sea bacterium Alcanivorax sp. L27 (2014), Enzyme Microb. Technol., 63, 64-70.
[Xing 2014] Xing, X.J.; Tian, Y.S.; Peng, R.H.; Xu, J.; Zhao, W.; Yao, Q.H.; Sun, S. Functional characterization of 5-enopyruvylshikimate-3-phosphate synthase from Alkaliphilus metalliredigens in transgenic Arabidopsis (2014), J. Microbiol. Biotechnol., 24, 1421-1426.
[Yi 2015] Yi, S.; Wu, G.; Lin, Y.; Hu, N.; Liu, Z. Characterization of a new type of glyphosate-tolerant 5-enolpyruvyl shikimate-3-phosphate synthase from Isoptericola variabilis (2015), J. Mol. Catal. B, 111, 1-8.
[Forlani 2015] Forlani, G.; Bertazzini, M.; Barillaro, D.; Rippka, R. Divergent properties and phylogeny of cyanobacterial 5-enol-pyruvyl-shikimate-3-phosphate synthases: evidence for horizontal gene transfer in the Nostocales (2015), New Phytol., 205, 160-171.
[Wright 2016] Wright, A.A.; Molin, W.T.; Nandula, V.K. Distinguishing between weedy Amaranthus species based on intron one sequences from the 5-enolpyruvylshikimate-3-phosphate synthase (EPSPS) gene (2016), Pest Manag. Sci., 72, 2347-2354.
[Tian 2013] Tian, Y.S.; Xu, J.; Peng, R.H.; Xiong, A.S.; Xu, H.; Zhao, W.; Fu, X.Y.; Han, H.J.; Yao, Q.H. Mutation by DNA shuffling of 5-enolpyruvylshikimate-3-phosphate synthase from Malus domestica for improved glyphosate resistance (2013), Plant Biotechnol. J., 11, 829-838.
[Yu 2015] Yu, Q.; Jalaludin, A.; Han, H.; Chen, M.; Sammons, R.D.; Powles, S.B. Evolution of a double amino acid substitution in the 5-enolpyruvylshikimate-3-phosphate synthase in Eleusine indica conferring high-level glyphosate resistance (2015), Plant Physiol., 167, 1440-1447.
[Yi 2016] Yi, S.Y.; Cui, Y.; Zhao, Y.; Liu, Z.D.; Lin, Y.J.; Zhou, F. A novel naturally occurring class I 5-enolpyruvylshikimate-3-phosphate synthase from Janibacter sp. confers high glyphosate tolerance to rice (2016), Sci. Rep., 6, 19104.
[Wang 2014] Wang, L.; Peng, R.; Tian, Y.; Han, J.; Zhao, W.; Wang, B.; Liu, M.; Yao, Q. Characterization of a class II 5-enopyruvylshikimate-3-phosphate synthase with high tolerance to glyphosate from Sinorhizobium fredii (2014), World J. Microbiol. Biotechnol., 30, 2967-2973.
[Tan 2020] Tan, X.L.; Othman, R.Y.; Teo, C.H. Isolation and functional characterization of 5-enolpyruvylshikimate 3-phosphate synthase gene from glyphosate-tolerant Pseudomonas nitroreducens strains FY43 and FY47 (2020), 3 Biotech, 10, 183 .
[Light 2016] Light, S.H.; Krishna, S.N.; Minasov, G.; Anderson, W.F. An unusual cation-binding site and distinct domain-domain interactions distinguish class II enolpyruvylshikimate-3-phosphate synthases (2016), Biochemistry, 55, 1239-1245 .
[Liu 2018a] Liu, F.; Cao, Y. Expression of the 5-enoylpyruvylshikimate-3-phosphate synthase domain from the Acremonium sp. aroM complex enhances resistance to glyphosate (2018), Biotechnol. Lett., 40, 855-864 .
[Yu 2019] Yu, J.; Zhang, Y.; Ning, S.; Ye, Q.; Tan, H.; Chen, R.; Bu, Q.; Zhang, R.; Gong, P.; Ma, X.; Zhang, L.; Wei, D. Molecular cloning and metabolomic characterization of the 5-enolpyruvylshikimate-3-phosphate synthase gene from Baphicacanthus cusia (2019), BMC Plant Biol., 19, 485 .
[Wang 2019] Wang, L.; Peng, R.; Tian, Y.; Gao, J.; Wang, B.; Yao, Q. A thermostable 5-enolpyruvylshikimate-3-phosphate synthase from Thermotoga maritima enhances glyphosate tolerance in Escherichia coli and transgenic Arabidopsis (2019), Extremophiles, 23, 659-667 .
[Matthews 2017] Matthews, B.A.; Launis, K.L.; Bauman, P.A.; Juba, N.C. Double-mutated 5-enol pyruvylshikimate-3-phosphate synthase protein expressed in MZHG0JG corn (Zea mays L.) has no impact on toxicological safety and nutritional composition (2017), J. Agric. Food Chem., 65, 8459-8465 .
[Liu 2018b] Liu, F.; Cao, Y.P. Improvement of glyphosate resistance through concurrent mutations in three amino acids of the Pantoea sp. 5-enolpyruvylshikimate-3-phosphate synthase (2018), J. Microbiol. Biotechnol., 28, 1384-1390 .
[Xie 2018] Xie, M.; Muchero, W.; Bryan, A.C.; Yee, K.; Guo, H.B.; Zhang, J.; Tschaplinski, T.J.; Singan, V.R.; Lindquist, E.; Payyavula, R.S.; Barros-Rios, J.; Dixon, R.; Engle, N.; Sykes, R.W.; Davis, M.; Jawdy, S.S.; Gunter, L.E.; Thompson, O.; DiFazio, S.P.; Evans, L.M.; Winkeler, K.; Collins, C.; Schmutz, J.; Guo, H. A 5-enolpyruvylshikimate 3-phosphate synthase functions as a transcriptional repressor in Populus (2018), Plant Cell, 30, 1645-1660 .
[Nasr Ramzi 2020] Nasr Ramzi, S.; Sohani, M.; Shirzadian-Khorramabad, R.; Asghari, J.; Amininasab, M. Enhancement of glyphosate tolerance in rice (Oryza sativa L.) through mutation induction in EPSPS (5-enolpyruvylshikimate-3-phosphate synthase) (2020), Plant Gene, 22, 100225 .
[Yi 2018] Yi, D.; Ma, L.; Lin, M.; Li, C. Development of glyphosate-resistant alfalfa (Medicago sativa L.) upon transformation with the GR79Ms gene encoding 5-enolpyruvylshikimate-3-phosphate synthase (2018), Planta, 248, 211-219 .
[Yang 2017a] Yang, X.; Beres, Z.T.; Jin, L.; Parrish, J.T.; Zhao, W.; Mackey, D.; Snow, A.A. Effects of over-expressing a native gene encoding 5-enolpyruvylshikimate-3-phosphate synthase (EPSPS) on glyphosate resistance in Arabidopsis thaliana (2017), PLoS ONE, 12, e0175820 .